# PPARG (peroxisome proliferator activated receptor gamma) (part 1 of 3)

Organism: Homo sapiens
Source: CollecTRI2
Regulator class: DNA-binding transcription factor
Content: signed links from curated resources and from text mining of abstracts (ExTRI2); counts in brackets are statements of an increase or a decrease

Activated targets (577):
- MAPK1 (mitogen-activated protein kinase 1): ExTRI2, NTNU Curated (5 up, 2 down); PMID 16338464, 30018246, 23577024, 19900469, 12966153, 12083801, 19347570, 19945454 and 2 more
- PRNP: ExTRI2; PMID 29734669
- TP63: ExTRI2; PMID 21329655
- PITRM1: ExTRI2; PMID 37576821
- GSTZ1: ExTRI2, GEREDB (2 up, 0 down); PMID 16376852
- ATP2A2: ExTRI2, TRRUST, TFactS, GEREDB, NTNU Curated, DoRothEA_A (8 up, 0 down); PMID 22240811, 18071073, 33423678, 29401584
- TFAM (transcription factor A, mitochondrial): ExTRI2, GOA (2 up, 0 down); PMID 29182484, 26973118, 26362846
- TSC22D1: ExTRI2; PMID 12468551
- DEFB1 (defensin beta 1): ExTRI2; PMID 20421464
- ITGAL: ExTRI2; PMID 11132183
- GPA33: ExTRI2, NTNU Curated (4 up, 0 down); PMID 19551868
- CCNA1: ExTRI2; PMID 34791227, 35256739
- RGS4: ExTRI2 (2 up, 0 down); PMID 29258063, 30022363
- HIC1: ExTRI2; PMID 31923609
- HPGD: ExTRI2; PMID 31027998
- SCNN1B: ExTRI2; PMID 30761257
- IRS1: ExTRI2, GEREDB (5 up, 0 down); PMID 11334412, 23545455, 34743978, 27825800, 19775880, 15249658, 12637982
- NLRP6: ExTRI2 (2 up, 0 down); PMID 21088234, 23470617
- CD86: ExTRI2, GEREDB (3 up, 0 down); PMID 20672290, 29740932, 11592060, 20489656
- THY1: ExTRI2; PMID 30476818
- SLC7A11: ExTRI2; PMID 35850179
- OCLN: ExTRI2; PMID 20227502, 37458776
- NPC1: ExTRI2; PMID 23840542
- TOP2A: ExTRI2 (3 up, 0 down); PMID 12691917
- LEAP2: ExTRI2; PMID 35011234
- FABP3: ExTRI2, NTNU Curated (3 up, 0 down); PMID 20950277, 19479941, 16549453, 28885690, 34288277, 21099311, 16603155
- OSBPL3: ExTRI2 (2 up, 0 down); PMID 36781118
- PDC (phosducin): ExTRI2 (4 up, 0 down); PMID 24338020, 26418009
- S1PR1: ExTRI2, NTNU Curated (6 up, 0 down); PMID 23906789, 27221351
- ADD1: ExTRI2; PMID 29383203
- MIR30A: ExTRI2; PMID 32799658
- NRG4: ExTRI2 (2 up, 0 down); PMID 33705952
- GPS2: ExTRI2; PMID 23221346
- SEMA3G: ExTRI2 (3 up, 0 down); PMID 25335934
- ADIPOQ: ExTRI2, TRRUST, GEREDB, NTNU Curated, DoRothEA_A (231 up, 21 down); PMID 20484463, 18373719, 19833717, 19843873, 20473515, 20668453, 19954946, 20622112 and 269 more
- ABCB11: ExTRI2 (2 up, 0 down); PMID 30105244, 33661551
- GJA1: ExTRI2 (5 up, 1 down); PMID 26275398, 28962867, 15949684, 16091010
- LMF1: ExTRI2; PMID 26918671
- EGR2: ExTRI2; PMID 36636023
- ADORA2A: ExTRI2; PMID 23712033
- RENBP: ExTRI2; PMID 29355589, 20004657
- SDC1: ExTRI2, NTNU Curated (8 up, 0 down); PMID 18413760, 18450755, 18769551, 15899837
- MFN2: ExTRI2, GOA (2 up, 0 down); PMID 29182484, 36213491
- KRT10: ExTRI2; PMID 32594829
- BECN1: ExTRI2 (5 up, 3 down); PMID 26272430, 37951486, 29740932, 29686698, 21700710, 26790955, 23372817, 29656210
- CD83: ExTRI2, TRRUST, GEREDB, DoRothEA_A (2 up, 0 down); PMID 15356156, 20672290
- SLC6A6: ExTRI2 (2 up, 0 down); PMID 26227476
- ABCG5: ExTRI2 (2 up, 0 down); PMID 30554802, 23840542
- RARRES2 (retinoic acid receptor responder 2): ExTRI2, GEREDB, NTNU Curated (6 up, 4 down); PMID 19929432, 21572083, 30873215, 29653259, 32468037
- TFPI (tissue factor pathway inhibitor): ExTRI2 (3 up, 0 down); PMID 28115923
- HNF4A: ExTRI2; PMID 33686046, 18162503, 18347139
- SREBF1: ExTRI2, NTNU Curated (13 up, 3 down); PMID 12730331, 25022676, 31974378, 15644454, 37759171, 35628510, 24646949, 28711683 and 15 more
- DEFB103B: ExTRI2; PMID 20970965
- FAS: ExTRI2, GEREDB (3 up, 0 down); PMID 15644454, 20416398, 27546313, 12525499, 27868125
- GYG2: ExTRI2; PMID 38062989
- FABP5: ExTRI2, TFactS (4 up, 0 down); PMID 35436029, 31944767, 21099311, 25147052
- PC: ExTRI2, TFactS, NTNU Curated (8 up, 0 down); PMID 15917242, 23788637, 16505973
- AKT3 (AKT serine/threonine kinase 3): ExTRI2 (2 up, 0 down); PMID 33654198
- ZCWPW1: ExTRI2; PMID 29723294
- FAM3A: ExTRI2, NTNU Curated (8 up, 0 down); PMID 23562554, 27688071, 29701719
- DUSP16: ExTRI2; PMID 27771463, 29856104
- CYP27A1: ExTRI2, TFactS, DoRothEA_A (5 up, 0 down); PMID 30105244, 15533057, 29321244, 15340076
- KLB: ExTRI2 (4 up, 1 down); PMID 28371258, 30840894, 27002153, 23897951
- CASP7: ExTRI2; PMID 20156580
- IRF1: ExTRI2, GEREDB, NTNU Curated (9 up, 0 down); PMID 14656743, 18688264
- IL1RN: ExTRI2 (3 up, 0 down); PMID 27588389, 35148436, 15751073, 20410836, 12160520
- SLC2A9: ExTRI2; PMID 32850823
- CASS4: ExTRI2; PMID 29723294
- MIR573: ExTRI2; PMID 35108097
- ERO1A: ExTRI2, TRRUST, GEREDB (5 up, 1 down); PMID 18177270, 17452443, 26407855
- NOS1: ExTRI2 (2 up, 0 down); PMID 23399681, 25360216, 33722737
- TRPC5: ExTRI2; PMID 21406603
- SLC9A3: ExTRI2, GEREDB (4 up, 0 down); PMID 18997160, 23370527
- ESR2: ExTRI2; PMID 27470296, 31741264
- CPT1B: ExTRI2, TRRUST, TFactS, SIGNOR, DoRothEA_A (6 up, 0 down); PMID 15356291, 17138655, 31670603, 30902749, 25784542, 28647730, 22563432, 21139806
- NCOR2: ExTRI2; PMID 23221346
- KDR: ExTRI2, NTNU Curated (5 up, 2 down); PMID 15111490, 22212769, 21769449, 17320065
- MIR223: ExTRI2 (3 up, 0 down); PMID 26436647, 36740725
- TBC1D4: ExTRI2; PMID 32877748
- TFF2: ExTRI2, GEREDB, NTNU Curated (3 up, 0 down); PMID 17118693, 14759512
- HAS1: ExTRI2; PMID 21454487
- MIR378A (microRNA 378a): ExTRI2; PMID 24666251, 22319216
- AXIN2: ExTRI2 (3 up, 0 down); PMID 26010009, 25107645
- ALOX5: ExTRI2; PMID 24338629
- PDXK: ExTRI2; PMID 26831303
- AHR: ExTRI2; PMID 37579525
- SLC27A2 (solute carrier family 27 member 2): ExTRI2; PMID 15827101, 27997977
- GOT1: ExTRI2, GEREDB, NTNU Curated; PMID 17545671
- GSDMD: ExTRI2; PMID 38163866
- CD200R1: ExTRI2; PMID 24639050, 37971567, 34499622
- GOT2: ExTRI2 (4 up, 1 down); PMID 12754280, 16484294, 18175373, 11795855, 22563885, 11241671, 27997977, 36499624
- NNMT: ExTRI2; PMID 37212549
- SKA1: ExTRI2 (4 up, 0 down); PMID 30989671
- PPARGC1A: ExTRI2, TFactS, GOA, SIGNOR, NTNU Curated (21 up, 4 down); PMID 29182484, 32991581, 16513826, 23100029, 21128112, 30135298, 33686046, 31393858 and 21 more
- NPHS1 (NPHS1 adhesion molecule, nephrin): ExTRI2 (3 up, 1 down); PMID 16687628, 37156296, 19906946, 20814199
- PRKCA: ExTRI2; PMID 16341123
- DGKB: ExTRI2; PMID 15117825
- IL10: ExTRI2, SIGNOR, NTNU Curated (31 up, 3 down); PMID 20553736, 29081092, 32799887, 25171731, 35046793, 28757373, 31634455, 25586556 and 22 more
- MBP: ExTRI2; PMID 21937914
- ISYNA1: ExTRI2 (2 up, 1 down); PMID 30092374, 18155663, 16472958, 19732722
- UPK1B: ExTRI2; PMID 15054105
- CYP26B1: ExTRI2, GEREDB (3 up, 0 down); PMID 19884280
- FFAR4: ExTRI2 (2 up, 0 down); PMID 27980130, 32413335
- SLC51A: ExTRI2; PMID 30105244
- ADTRP: ExTRI2 (2 up, 0 down); PMID 34288722, 25595457
- FGF1: ExTRI2, TRRUST, NTNU Curated; PMID 22522926, 26858440
- CD151: ExTRI2; PMID 15930335
- CDHR5: ExTRI2; PMID 34929577
- CBR1: ExTRI2 (4 up, 1 down); PMID 34485865, 26244663, 28966256, 21856294, 15886305, 12468268
- IRAK3: ExTRI2; PMID 35730673
- KLF4: ExTRI2, TRRUST, GEREDB, NTNU Curated (19 up, 0 down); PMID 23275339, 19551868, 15687259, 20385121, 24321547, 17513608, 23202735, 22563975 and 2 more
- FST: ExTRI2, NTNU Curated (2 up, 9 down); PMID 17592024, 18768463, 36359910
- CLU: ExTRI2 (2 up, 0 down); PMID 22138303
- CCDC3: ExTRI2; PMID 20043878
- TPO: ExTRI2; PMID 16179407
- CD38: ExTRI2; PMID 23177620
- PLA2G7: ExTRI2 (3 up, 2 down); PMID 23253723, 15279882, 23623642, 21352079
- FUNDC1 (FUN14 domain containing 1): ExTRI2; PMID 37030149
- INSIG2: ExTRI2; PMID 24371122
- LINC01133: ExTRI2; PMID 35940433
- MIR200A: ExTRI2; PMID 27734035
- MAPK14: ExTRI2 (2 up, 1 down); PMID 24584198, 26526086, 16338464, 19478555
- SOST: ExTRI2 (4 up, 0 down); PMID 37534168, 33722775, 22593579
- FABP4: ExTRI2, TRRUST, TFactS, SIGNOR, GEREDB, NTNU Curated, DoRothEA_A (89 up, 6 down); PMID 11574398, 17322100, 21047783, 8943212, 20656057, 16854242, 23805908, 20160124 and 133 more
- GATA2: ExTRI2; PMID 21947280
- PRDM1: ExTRI2; PMID 19915048
- PPARD: ExTRI2 (2 up, 1 down); PMID 29031063, 24934302, 18543250, 17488971, 29954752, 25852474
- HCAR2: ExTRI2, GEREDB, NTNU Curated (3 up, 0 down); PMID 19633298, 29209111, 23658787
- CIDEC (cell death inducing DFFA like effector c): ExTRI2, NTNU Curated (23 up, 1 down); PMID 22790028, 18845124, 20190390, 18396136, 18509062, 26770990, 35859752, 24927728 and 21 more
- RARA: ExTRI2; PMID 25359573
- MIR98 (microRNA 98): ExTRI2 (3 up, 1 down); PMID 33496741, 26098770
- SGK1: ExTRI2, NTNU Curated (6 up, 2 down); PMID 12923071, 18172605, 18997160, 20105179, 28609708, 15586017, 30761257, 24035040
- PCSK9: ExTRI2, NTNU Curated (7 up, 1 down); PMID 22593575, 36077166, 28546220
- CIDEA: ExTRI2, NTNU Curated (10 up, 1 down); PMID 17462989, 18509062, 7208317, 27551468, 34417811, 25919922, 28827783, 36856189 and 4 more
- SULT1E1 (sulfotransferase family 1E member 1): ExTRI2; PMID 35059953
- BDNF: ExTRI2 (10 up, 2 down); PMID 32739157, 25510319, 36987659, 34502154, 34616501, 23927864, 24603727, 22948091 and 5 more
- TJP1: ExTRI2 (2 up, 0 down); PMID 31989391, 29871973, 28259952
- PTPRF: ExTRI2; PMID 31799666
- MRC1: ExTRI2, GEREDB (4 up, 3 down); PMID 14499109, 19535643, 27633957, 32799887, 25251262, 35148436, 29740932, 36052067
- CD69: ExTRI2, GEREDB; PMID 15818060
- PRKAA1 (protein kinase AMP-activated catalytic subunit alpha 1): ExTRI2; PMID 27391974
- TRIM17: ExTRI2 (3 up, 0 down); PMID 21856391
- SLC27A1: ExTRI2, TFactS (4 up, 3 down); PMID 27588389, 30674874, 29545239, 18304850, 9933587, 35933582, 28647730, 9353271 and 2 more
- SCARB1 (scavenger receptor class B member 1): ExTRI2, HTRI, GEREDB, NTNU Curated, DoRothEA_A (21 up, 3 down); PMID 19156545, 16530456, 12763030, 22190905, 17587765, 22240665, 10821819, 29859525 and 6 more
- RARB: ExTRI2, TRRUST, TFactS, NTNU Curated, DoRothEA_A (5 up, 2 down); PMID 12839938, 18075297, 14986719, 19317219
- KIF11: ExTRI2; PMID 22998375
- ADAM17: ExTRI2; PMID 24282280
- PNLIP: ExTRI2 (3 up, 0 down); PMID 27663184
- PCK1: ExTRI2, NTNU Curated, DoRothEA_A (14 up, 0 down); PMID 21450790, 20124556, 7799943, 9518257, 11399762, 11728630, 12560325, 21406501 and 11 more
- TRARG1: GEREDB, NTNU Curated (2 up, 0 down); PMID 17689857, 20204174
- BRD4: ExTRI2 (2 up, 0 down); PMID 37970556
- CIC: NTNU Curated (2 up, 0 down); PMID 23370576, 22249025
- TRPM6: ExTRI2; PMID 30461012
- POU2F1: ExTRI2, TRRUST, TFactS, GEREDB, DoRothEA_A (5 up, 0 down); PMID 12881480, 25940785, 35711734
- CXCR2: ExTRI2, SIGNOR, GEREDB, NTNU Curated (7 up, 0 down); PMID 18292390
- ABCA7: ExTRI2; PMID 29723294
- ANXA1: ExTRI2 (4 up, 1 down); PMID 32894039, 29021293, 17407572
- IL1A: ExTRI2 (2 up, 1 down); PMID 31616405, 30143592, 23572494, 36243148
- RTN4: ExTRI2 (2 up, 0 down); PMID 31654717
- MIR381: ExTRI2 (2 up, 0 down); PMID 31209205
- PINK1: ExTRI2 (2 up, 0 down); PMID 27553674, 30551535, 24374061
- ZEB1: ExTRI2; PMID 30842627, 28207769
- ADM: ExTRI2; PMID 31989791
- SLC10A2: ExTRI2; PMID 30105244
- CASP3: ExTRI2 (8 up, 7 down); PMID 21153483, 25302079, 29417935, 24114184, 27581038, 23153990, 20156580, 21765467 and 6 more
- PFKFB4: ExTRI2; PMID 27769068
- DCN: ExTRI2; PMID 10078565
- ELF3: ExTRI2; PMID 33402390
- MICA: ExTRI2; PMID 23493799
- FOXP3: ExTRI2, GEREDB (7 up, 3 down); PMID 21057085, 30400642, 21493225, 30116754, 26062999
- ADIG: ExTRI2 (3 up, 0 down); PMID 37249025, 26427354, 27766294
- PARP1 (poly(ADP-ribose) polymerase 1): ExTRI2 (4 up, 1 down); PMID 28283887, 20156580, 34709688, 33428094
- AHSG: ExTRI2; PMID 24551137, 28781590
- SLC7A5: ExTRI2 (2 up, 0 down); PMID 26227476
- SCD: ExTRI2, GEREDB (15 up, 2 down); PMID 17368438, 15708362, 25022676, 30706710, 24119817, 21123845, 21741058, 15855323 and 7 more
- NDRG1: ExTRI2, GEREDB (2 up, 0 down); PMID 10676663, 28775290
- SORBS1: ExTRI2 (4 up, 0 down); PMID 9843961, 16395520
- SIRT3: ExTRI2, NTNU Curated (2 up, 0 down); PMID 21454513, 31729962
- PTK2 (protein tyrosine kinase 2): ExTRI2; PMID 15930335
- TNFRSF10B: ExTRI2 (5 up, 0 down); PMID 17172826, 20878528, 24276615
- SIGLEC8: ExTRI2; PMID 33670444
- CXCL13: ExTRI2; PMID 35526523, 31710352
- NFKBIA: ExTRI2, GEREDB (4 up, 0 down); PMID 15778364, 24921943, 26199136, 18312546, 12675915
- SESN1: NTNU Curated; PMID 19226370
- GATA6 (GATA binding protein 6): ExTRI2; PMID 18547288
- AXL: ExTRI2 (2 up, 2 down); PMID 27648136, 17407194, 25904803
- HSPA9: ExTRI2, GOA (2 up, 0 down); PMID 29182484, 30136058
- AGPS: ExTRI2; PMID 12704804
- PTGDS: ExTRI2 (3 up, 1 down); PMID 22792179, 21669866, 24729783, 21646797
- PPARA: ExTRI2, GEREDB (5 up, 1 down); PMID 16306350, 20558736, 20064974, 19136982, 16633734, 29031063, 36856189, 14625208 and 8 more
- CHGA (chromogranin A): ExTRI2; PMID 21918574
- CPT1A: ExTRI2 (2 up, 0 down); PMID 28831172, 28647730, 29343435, 28007964
- CD14: ExTRI2, GEREDB (2 up, 5 down); PMID 15741503, 17237441, 37438583, 23934681
- NPPA: ExTRI2 (12 up, 1 down); PMID 24703963, 31386893, 29287795, 11889020, 34305596, 31541683, 28461771, 24039778 and 1 more
- SLC25A20: ExTRI2; PMID 19577614
- NQO1: ExTRI2 (4 up, 0 down); PMID 32166665, 34774993, 31184312, 31547097
- WDTC1: ExTRI2 (2 up, 0 down); PMID 27531629, 11679588
- FXN: ExTRI2, GEREDB (4 up, 1 down); PMID 19104905, 19376812, 33171227, 19165552
- PEX11A (peroxisomal biogenesis factor 11 alpha): ExTRI2, NTNU Curated (6 up, 0 down); PMID 14729975, 17347534, 16534556
- CCL26: ExTRI2 (2 up, 0 down); PMID 22206772
- SLC2A1: ExTRI2, NTNU Curated (10 up, 5 down); PMID 22028710, 35380292, 17389706, 9808320, 35765985, 30420298, 28720051, 36856189 and 2 more
- SOCS3: ExTRI2, GEREDB, NTNU Curated (12 up, 5 down); PMID 18035585, 23619236, 17327450, 29550470, 27079734, 23803735, 35946453, 35384292 and 3 more
- DGAT2: ExTRI2; PMID 27062444, 35334934
- ARG1: ExTRI2 (9 up, 1 down); PMID 27871882, 25586556, 31440258, 28273909, 22145026, 29510393, 36940733, 29422647 and 5 more
- PLAAT3: GEREDB; PMID 18664718
- PROK1: ExTRI2 (2 up, 0 down); PMID 26081281
- PDX1 (pancreatic and duodenal homeobox 1): ExTRI2, GEREDB, NTNU Curated (12 up, 3 down); PMID 19237535, 18718916, 16489446, 20332343, 17192469, 23424659, 34592314, 23731245 and 3 more
- SIRT1: ExTRI2, NTNU Curated (9 up, 8 down); PMID 20660480, 23549616, 33439102, 27771463, 36860800, 24921943, 23155420, 23153990 and 4 more
- EHF: ExTRI2 (2 up, 0 down); PMID 24219556
- RETNLB: ExTRI2 (2 up, 1 down); PMID 31440258, 30181212, 28739257
- ATF3: ExTRI2; PMID 17093136
- MIR122: ExTRI2 (7 up, 1 down); PMID 28095325, 23703729, 21779480, 23598436, 27109478
- LPIN1: ExTRI2 (7 up, 0 down); PMID 35149744, 23291236, 30902099, 27780754, 30210572
- ITGAM: ExTRI2; PMID 23934681
- HSD11B2: ExTRI2 (2 up, 0 down); PMID 24169559, 32187412, 31315888
- COX4I1: ExTRI2; PMID 25869607
- MIR26B: ExTRI2; PMID 28527797
- MBL2: ExTRI2; PMID 23711995
- RXRA: ExTRI2; PMID 23431460
- ANGPTL4: ExTRI2, TRRUST, TFactS, GEREDB, NTNU Curated, DoRothEA_A (31 up, 1 down); PMID 15190076, 14570927, 19934321, 23518684, 28266623, 32745373, 15972966, 28972886 and 25 more
- MBNL1: ExTRI2; PMID 35940433
- HTRA1: ExTRI2; PMID 34094856
- MRAP: ExTRI2, NTNU Curated (3 up, 0 down); PMID 23994134
- SCAMP3: ExTRI2; PMID 31554889
- CGB3: ExTRI2, GEREDB (3 up, 0 down); PMID 11564716
- WNT3A: ExTRI2; PMID 25107645
- PGP: ExTRI2; PMID 32212926
- CD1A: ExTRI2, GEREDB; PMID 15345223, 12133943, 20672290, 20489656
- CYP4A11 (cytochrome P450 family 4 subfamily A member 11): ExTRI2; PMID 18222077, 28007964
- CHCHD10: ExTRI2; PMID 35709007
- CYP2A13: ExTRI2 (4 up, 0 down); PMID 30154104
- SCNN1G: ExTRI2 (2 up, 0 down); PMID 16007095, 24175252
- ACSL1: ExTRI2, NTNU Curated (4 up, 0 down); PMID 23426369, 30902749, 22238402, 9353271, 25784542, 12923228, 32218693
- ERP44 (endoplasmic reticulum protein 44): ExTRI2, TRRUST, GEREDB, NTNU Curated (2 up, 2 down); PMID 20484463, 25917454
- FOXO1: ExTRI2 (2 up, 1 down); PMID 30902099, 28467929, 24921943
- DKK1: ExTRI2; PMID 29163854
- CD1D: ExTRI2, GEREDB, NTNU Curated (2 up, 0 down); PMID 16982809, 21632707, 31619536
- FFAR1: ExTRI2 (6 up, 0 down); PMID 23372643, 27268145, 31364177
- MAFA (MAF bZIP transcription factor A): ExTRI2 (3 up, 0 down); PMID 23424659, 23022408
- SLC10A1: ExTRI2; PMID 30105244
- ADIPOR2: ExTRI2, NTNU Curated (6 up, 2 down); PMID 16609881, 28837879, 15824748, 18054196, 32565767, 25093444, 14715259, 22120832
- FABP7: ExTRI2 (3 up, 0 down); PMID 27787894, 33315023
- APOC4: ExTRI2, GEREDB, NTNU Curated (2 up, 0 down); PMID 18809223, 35940221
- PTEN: ExTRI2, TRRUST, NTNU Curated, DoRothEA_A (60 up, 1 down); PMID 11378386, 16425225, 16775433, 20198337, 23867870, 18065496, 12535639, 19684609 and 36 more
- VDAC1: GOA; PMID 29182484
- FASLG: ExTRI2, TRRUST, GEREDB, NTNU Curated (18 up, 1 down); PMID 18293083, 12707336, 25261795, 26492368, 20156580, 28822120, 23615374, 26519036
- AQP1 (aquaporin 1 (Colton blood group)): ExTRI2, GEREDB (4 up, 0 down); PMID 18997160, 23370527, 29871973, 28259952
- HSPA4: ExTRI2 (3 up, 1 down); PMID 19116451, 18812638, 12675915
- SKI: ExTRI2; PMID 21340436
- APMAP: ExTRI2, GEREDB (2 up, 0 down); PMID 20552250
- NRP1: ExTRI2; PMID 28079897
- CEBPA: ExTRI2, TRRUST, TFactS, SIGNOR, GEREDB, NTNU Curated (34 up, 4 down); PMID 15867211, 16431920, 19583951, 17272924, 12215492, 18188158, 23981481, 24731470 and 28 more
- SIK2: ExTRI2; PMID 34686752
- ABCA12: NTNU Curated; PMID 17611579
- GYS2: ExTRI2, NTNU Curated; PMID 17437057
- BAD: TRRUST; PMID 14960510
- PCK2: ExTRI2 (8 up, 3 down); PMID 11728630, 23271029, 10224131, 12213584, 22424300, 19497962, 29266408, 17119268 and 2 more
- THBD: ExTRI2; PMID 12617986
- CTSL (cathepsin L): ExTRI2, NTNU Curated (6 up, 0 down); PMID 21700710, 30679571
- PCAT4: ExTRI2; PMID 17468839
- LIPE: ExTRI2, TRRUST, GEREDB, NTNU Curated, DoRothEA_A (17 up, 1 down); PMID 16269451, 17134676, 24953653, 33321184, 38070814, 36253617, 29266408, 22310664
- PRDM16: ExTRI2 (4 up, 0 down); PMID 25919922, 25071153, 29570397, 25644347
- PGLYRP3: ExTRI2 (5 up, 0 down); PMID 21176858, 21451128, 30530168
- INSIG1: ExTRI2, NTNU Curated (9 up, 0 down); PMID 15073165, 24371122, 25022676, 19248225
- MIR29A: ExTRI2, GEREDB (2 up, 0 down); PMID 20164119, 30781750
- DOK1: ExTRI2 (3 up, 0 down); PMID 21690289, 27428427, 31646096
- ADAM10: ExTRI2; PMID 36682514, 33417226
- NR1D1: ExTRI2, TFactS, SIGNOR, NTNU Curated, DoRothEA_A (8 up, 0 down); PMID 12821652, 15733732, 24693278, 37704580
- LIPG: ExTRI2 (2 up, 1 down); PMID 27663184, 15953354, 23042820, 22310664
- KRT20: ExTRI2 (4 up, 0 down); PMID 22493352, 15687259, 18571911, 11397807, 16849586
- SPRY4: ExTRI2; PMID 20501643
- PLA2G2A: ExTRI2; PMID 20670373
- FADS2: ExTRI2 (2 up, 0 down); PMID 21123845, 23671727
- CD24: ExTRI2; PMID 37961551
- BRS3 (bombesin receptor subtype 3): TRRUST; PMID 17355223
- ABCG8: ExTRI2; PMID 30554802
- RHOB: ExTRI2 (2 up, 0 down); PMID 19208833
- MFGE8: ExTRI2; PMID 36840485
- NR3C1: GEREDB; PMID 14551261
- TFAP2A (transcription factor AP-2 alpha): ExTRI2 (28 up, 4 down); PMID 26525853, 19485965, 15498586, 16828750, 21219874, 15987634, 14695833, 26227398 and 65 more
- HRAS (HRas proto-oncogene, GTPase): ExTRI2; PMID 29858072
- GFAP: ExTRI2 (6 up, 7 down); PMID 24481447, 30311190, 27787894, 23185633, 22099177
- DGKZ: ExTRI2; PMID 21183507
- GPX3: ExTRI2, GEREDB (5 up, 0 down); PMID 18936159, 30118830, 33884178, 28885690, 30250621
- NFKBIB: ExTRI2, GEREDB (2 up, 0 down); PMID 15778364, 12675915
- GIPR: ExTRI2, GEREDB, NTNU Curated (10 up, 0 down); PMID 20332343, 21245029, 31757794, 37130450, 23788637
- FASN (fatty acid synthase): ExTRI2 (18 up, 1 down); PMID 25022676, 27062444, 21751839, 23320036, 15644454, 20801631, 37759171, 31063640 and 29 more
- CXCR1: ExTRI2, NTNU Curated (2 up, 0 down); PMID 18292390
- FGFR1: ExTRI2; PMID 30840894
- VIM (vimentin): ExTRI2 (3 up, 2 down); PMID 25168821, 21159608, 26927562, 17786342, 27145370
- CLDN1: ExTRI2 (3 up, 0 down); PMID 25562426
- FFAR2: ExTRI2 (2 up, 1 down); PMID 29861709, 34584017, 21115338
- CYP2J2: ExTRI2, GEREDB (4 up, 0 down); PMID 19944311
- ELOVL4: ExTRI2 (2 up, 0 down); PMID 36831084
- NR1H4: ExTRI2 (8 up, 0 down); PMID 32446390, 33686046, 14729567, 27787720
- BCO1: ExTRI2, TFactS, GEREDB, NTNU Curated (7 up, 0 down); PMID 16504037, 24071514, 28732066
- CCL22: ExTRI2 (2 up, 1 down); PMID 35148436, 29669721, 21085923
- NR1H3: ExTRI2, TRRUST, TFactS, GOA, NTNU Curated, DoRothEA_A (37 up, 2 down); PMID 11604492, 24751522, 16959872, 14703507, 26093270, 27807703, 33932607, 30554802 and 34 more
- DBI: ExTRI2, TRRUST, TFactS, GEREDB, NTNU Curated, DoRothEA_A (8 up, 0 down); PMID 12015306, 16171799, 16055366, 16411019, 35436993, 17187763
- CTLA4: ExTRI2; PMID 20236740
- ADCY6 (adenylate cyclase 6): ExTRI2 (2 up, 0 down); PMID 20861226
- AQP3: ExTRI2 (12 up, 0 down); PMID 32003033, 21457357, 25766885, 29116096, 30820155
- GPAT4: ExTRI2, GEREDB (2 up, 0 down); PMID 20719759, 25022676
- PPRC1: ExTRI2; PMID 33440166
- ABCA1: ExTRI2, GEREDB, NTNU Curated (98 up, 13 down); PMID 20951680, 11785957, 11742860, 18511057, 11172721, 12595494, 20419060, 18761326 and 74 more
- UGT1A1: ExTRI2 (2 up, 0 down); PMID 33628187
- NOS3: ExTRI2, GEREDB, NTNU Curated (18 up, 6 down); PMID 19732722, 15590897, 16020752, 19666848, 30194582, 25388834, 21156825, 26317347 and 14 more
- MMP3: ExTRI2 (3 up, 3 down); PMID 21480623, 16927387, 17319946, 12165097
- ARRDC3 (arrestin domain containing 3): ExTRI2, GEREDB (2 up, 0 down); PMID 16269462
- PRODH: ExTRI2, NTNU Curated (13 up, 0 down); PMID 16303758, 27040799, 22108328, 18401543, 22886911, 17535976, 19942609
- SLC39A4: ExTRI2; PMID 29163813
- SMAD7: ExTRI2 (3 up, 1 down); PMID 33188625, 18044261, 27991776, 29163854
- EPO: ExTRI2; PMID 34097902
- PLPP1: ExTRI2, NTNU Curated (2 up, 0 down); PMID 24955089
- KLF10: ExTRI2; PMID 14566836
- ATP9B: ExTRI2 (3 up, 0 down); PMID 14499109
- TNNT2: ExTRI2; PMID 24234226
- KLF11 (KLF transcription factor 11): ExTRI2; PMID 23408111, 25504365
- RORC: ExTRI2, GEREDB, NTNU Curated (2 up, 2 down); PMID 9702045, 19737866, 9543393
- GPD2: ExTRI2 (3 up, 0 down); PMID 23997801, 15232616, 11983812, 17084379
- FOXA1: ExTRI2; PMID 29842880
- NPR3: ExTRI2 (2 up, 0 down); PMID 34245781
- TXN: ExTRI2 (2 up, 0 down); PMID 30393147, 23221719, 17508918
- MSTN: ExTRI2; PMID 18334608
- HMOX1: ExTRI2, TRRUST, GEREDB, NTNU Curated (51 up, 0 down); PMID 17413033, 19734319, 19797172, 21571064, 34422028, 31964465, 35730599, 25744070 and 32 more
- SLC27A4: ExTRI2, GEREDB (4 up, 0 down); PMID 15827101, 26740111, 27997977
- UCP1: ExTRI2, TFactS, SIGNOR, NTNU Curated, DoRothEA_A (75 up, 3 down); PMID 32991581, 11875072, 8668156, 11829740, 10529360, 12525499, 12807871, 23554809 and 54 more
- INS: ExTRI2, GEREDB, NTNU Curated (10 up, 7 down); PMID 19338578, 20977574, 21435140, 14625208, 20501672, 25161890, 19536736, 15117841 and 13 more
- APLN: ExTRI2 (6 up, 0 down); PMID 21821917, 22158867, 18501443, 28111160, 33322916
- CNKSR3: ExTRI2; PMID 30761257
- ATP6AP2: ExTRI2; PMID 32271168
- HPGDS: ExTRI2; PMID 19439596
- CNTF (ciliary neurotrophic factor): ExTRI2; PMID 23264628, 32253301
- PPARGC1B (PPARG coactivator 1 beta): ExTRI2, GEREDB (4 up, 0 down); PMID 20519122, 24666251, 21719705, 25985799, 27932380, 22319216
- SIGIRR: ExTRI2; PMID 25620736
- HTRA3: ExTRI2 (2 up, 0 down); PMID 19951697
- SLC1A5: ExTRI2 (2 up, 0 down); PMID 35198059
- FADS3: ExTRI2; PMID 22398025
- ASS1 (argininosuccinate synthase 1): ExTRI2, GEREDB; PMID 18375203
- CTF1: ExTRI2; PMID 33047392
- CDKN2A: ExTRI2, GEREDB, NTNU Curated (8 up, 0 down); PMID 18544633, 23574724
- KCNMA1: ExTRI2 (2 up, 0 down); PMID 25385762, 22962432, 30210346
- SOCS7: ExTRI2, TRRUST; PMID 20357037
- AQP7: ExTRI2, GEREDB (4 up, 0 down); PMID 18997160, 11679588, 15972966, 32821266
- EGFR: ExTRI2, TRRUST, TFactS, GEREDB, NTNU Curated, DoRothEA_A (9 up, 7 down); PMID 15486348, 18288266, 18332871, 23370527, 16524877, 23577024, 23086814, 25168821 and 3 more
- SLC51B: ExTRI2; PMID 30105244
- LORICRIN: GEREDB; PMID 15245430
- FGF21: ExTRI2, GEREDB, NTNU Curated (15 up, 0 down); PMID 19906798, 17954559, 18467542, 19531592, 28131830, 21720023, 27391974, 37979703 and 6 more
- ELN: ExTRI2 (3 up, 0 down); PMID 27045031, 17848984
- HIGD1A: ExTRI2; PMID 37393616
- MIR125A: ExTRI2 (2 up, 0 down); PMID 27836539
- GSTK1: ExTRI2 (5 up, 0 down); PMID 25917454, 15150131
- NRF1: ExTRI2; PMID 26973118, 26362846
- KEAP1: ExTRI2; PMID 25916724
- NR3C2: ExTRI2; PMID 19535643
- CASK: ExTRI2 (3 up, 0 down); PMID 31168600
- PIM1: ExTRI2 (3 up, 0 down); PMID 23990052
- CITED1: ExTRI2 (2 up, 0 down); PMID 26339249, 31317231
- BRCA1: ExTRI2, NTNU Curated (4 up, 0 down); PMID 12934104, 22581835, 22787115, 22538444
- CDKN2C: ExTRI2; PMID 10358062
- UCP3: ExTRI2, NTNU Curated (14 up, 1 down); PMID 24391766, 19073146, 10873645, 10329410, 20360005, 10454127, 25644347, 16857752 and 4 more
- WNT5A: ExTRI2; PMID 31209205
- LAMP1: ExTRI2; PMID 23372817
- PIK3R1: ExTRI2 (6 up, 0 down); PMID 24859974, 11380072
- TFPI2: ExTRI2; PMID 33794911
- TGM1: ExTRI2; PMID 16530159, 15245430
- CASP9: ExTRI2; PMID 25302079
- CLOCK (clock circadian regulator): ExTRI2 (2 up, 0 down); PMID 37704580, 35663475, 36511486, 25414671, 35255118
- YWHAE: ExTRI2, GEREDB, NTNU Curated (4 up, 0 down); PMID 20127524, 19221220, 20862376
- MAP3K12: ExTRI2 (2 up, 0 down); PMID 21585338
- GLB1: ExTRI2; PMID 23574724
- TAGLN: ExTRI2 (2 up, 0 down); PMID 20212046
- APOC1 (apolipoprotein C1): ExTRI2 (2 up, 1 down); PMID 28065845, 15181251, 11439103, 16324916
- NOCT: ExTRI2, GEREDB (4 up, 0 down); PMID 20685873, 20392228
- PTX3 (pentraxin 3): ExTRI2; PMID 17407194
- UPK3A: ExTRI2, GEREDB (2 up, 0 down); PMID 18688264
- SPHK1: ExTRI2; PMID 22221312
- GPAM: ExTRI2, GEREDB (3 up, 0 down); PMID 20719759, 23762566, 26987380
- POLDIP2: ExTRI2; PMID 36088760
- CS: ExTRI2; PMID 27080638, 31770568
- GPX4: ExTRI2 (3 up, 0 down); PMID 35517804, 34707002
- ALDH1A2: ExTRI2 (2 up, 0 down); PMID 26062999, 16982809
- CD200: ExTRI2; PMID 37971567, 24639050
- CELF1 (CUGBP Elav-like family member 1): ExTRI2; PMID 29723294
- LRP1 (LDL receptor related protein 1): ExTRI2, HTRI, NTNU Curated (5 up, 0 down); PMID 12551936, 24139096, 29201005, 26507867
- ACE2: ExTRI2 (5 up, 0 down); PMID 22954122, 33204291, 33927728, 32495299, 34690930, 30863432
- NUCB2: ExTRI2; PMID 20427483
- FBLN5: ExTRI2 (2 up, 0 down); PMID 27045031
- CCL7: ExTRI2 (2 up, 0 down); PMID 15381085
- MC2R: ExTRI2, NTNU Curated (3 up, 1 down); PMID 16997835, 32574682, 15028712
- CDH1: ExTRI2, GEREDB, NTNU Curated (20 up, 8 down); PMID 20234816, 22472882, 21159608, 17015477, 20044617, 24735796, 24027433, 28108732 and 16 more
- LGALS9: ExTRI2 (3 up, 0 down); PMID 24976296
- GCK: ExTRI2, TFactS, GEREDB, NTNU Curated (9 up, 1 down); PMID 19366697, 17994217, 11872666, 14749268, 17192469, 11921433, 23874448, 23731245 and 1 more
